A biosynthetic gene cluster
Organism: Streptomyces natalensis (NCBI taxon 68242)
Biosynthetic class: PKS
Locus: AJ278573.1
Annotation: completeness unknown, quality questionable.

Genes, in cluster order
- CAC20917.1 (694 aa, + strand): hypothetical protein. predicted role: regulatory
- pimK (CAC20918.1; 458 aa, + strand): PimK protein. predicted role: biosynthetic, additional
- pimS4 (CAC20919.1; 2024 aa, - strand): PimS4 protein. predicted role: biosynthetic; domain order PKS_Docking_Nterm - PKS_KS(Modular-KS) - PKS_AT - PKS_DH - PKS_KR - ACP - Thioesterase
- pimS3 (CAC20920.1; 1808 aa, - strand): PimS3 protein. predicted role: biosynthetic; domain order PKS_KS(Modular-KS) - PKS_AT - PKS_DH - PKS_KR - ACP - PKS_Docking_Cterm
- pimS2 (CAC20921.1; 9507 aa, - strand): PimS2 protein. predicted role: biosynthetic; domain order PKS_Docking_Nterm - PKS_KS(Modular-KS) - PKS_AT - PKS_DH - PKS_KR - ACP - PKS_KS(Modular-KS) - PKS_AT - PKS_KR - ACP - PKS_KS(Modular-KS) - PKS_AT - PKS_KR - ACP - PKS_KS(Modular-KS) - PKS_AT - PKS_KR - PKS_PP - PKS_KS(Modular-KS) - PKS_AT - PKS_KR - PKS_PP - PKS_KS(Modular-KS) - PKS_AT - PKS_KR - PKS_PP - PKS_Docking_Cterm
- pimI (CAC20922.1; 255 aa, - strand): PimI protein. predicted role: biosynthetic, additional; domain order Thioesterase
- pimJ (CAC20923.1; 343 aa, - strand): PimJ protein. predicted role: biosynthetic, additional; domains RmlD_sub_bind
- pimA (CAC20924.1; 602 aa, + strand): PimA protein. predicted role: transport
- pimB (CAC20925.1; 626 aa, + strand): PimB protein. predicted role: transport
- pimE (CAC20926.1; 549 aa, + strand): PimE protein
- pimC (CAC20927.1; 352 aa, + strand): PimC protein. predicted role: biosynthetic, additional; domain order Aminotran_5
- pimG (CAC20928.1; 398 aa, + strand): PimG protein. predicted role: biosynthetic, additional; domains p450
- pimF (CAC20929.1; 63 aa, + strand): PimF protein. predicted role: other
- pimS0 (CAC20930.1; 1847 aa, + strand): PimS0 protein. predicted role: biosynthetic; domain order AMP-binding - PKS_PP - PKS_KS(Modular-KS) - PKS_AT - PKS_PP
- pimS1 (CAC20931.1; 6797 aa, - strand): PimS1 protein. predicted role: biosynthetic; domain order PKS_Docking_Nterm - PKS_KS(Modular-KS) - PKS_AT - PKS_KR - PKS_PP - PKS_KS(Modular-KS) - PKS_AT - PKS_DH - PKS_KR - ACP - PKS_KS(Modular-KS) - PKS_AT - PKS_DH - PKS_KR - PKS_PP - PKS_KS(Modular-KS) - PKS_AT - PKS_DH - PKS_KR - ACP - PKS_Docking_Cterm
- pimD (CAC20932.1; 397 aa, + strand): PimD protein. predicted role: biosynthetic, additional; domains p450
- pimH (CAC20933.1; 432 aa, - strand): PimH protein. predicted role: transport

References: PMID 11094342

This cluster makes pimaricin (MIBiG BGC0000125).

Compounds
- pimaricin: C33H47NO13, 665.3047 Da; SMILES C[C@@H]1C/C=C/C=C/C=C/C=C/[C@@H](C[C@H]2[C@@H]([C@H](C[C@](O2)(C[C@H](C[C@@H]3[C@H](O3)/C=C/C(=O)O1)O)O)O)C(=O)O)O[C@H]4[C@H]([C@H]([C@@H]([C@H](O4)C)O)N)O; bioactivity: antifungal; database ids pubchem:5284447